creatine biosynthesis
Source: HumanCyc, through Pathway Commons. Organism: Homo sapiens.
The pairs below are inferred automatically from reactions and complexes. Any citations are for those, not for the pair itself.

Network:
GATM catalyses a step that precedes the step catalysed by GAMT [PMID 2001229, 3800397, 8547310, 8651275].
L-argininium(1+) is consumed under control of GATM [PMID 3800397, 8547310, 9148748, 9218780, 11555793].
glycine zwitterion is consumed under control of GATM [PMID 3800397, 9148748, 9218780, 11555793].
Each of guanidinoacetic acid zwitterion, S-adenosyl-L-methionine zwitterion is consumed under control of GAMT [PMID 8651275].
L-argininium(1+) is used to produce L-ornithinium(1+) [PMID 7649538, 8898077, 9148748, 9218780, 9686347, 11555793 and 2 more]; guanidinoacetic acid zwitterion.
glycine zwitterion is used to produce L-ornithinium(1+) [PMID 9148748, 9218780, 11555793]; guanidinoacetic acid zwitterion.
guanidinoacetic acid zwitterion is used to produce S-adenosyl-L-homocysteine zwitterion, creatine zwitterion.
S-adenosyl-L-methionine zwitterion is used to produce S-adenosyl-L-homocysteine zwitterion [PMID 14705, 657528, 1508200, 1556110, 2585022, 2758725 and 350 more]; creatine zwitterion [PMID 8651275].
GAMT controls production of S-adenosyl-L-homocysteine zwitterion, creatine zwitterion [PMID 8651275].
GATM controls production of L-ornithinium(1+) [PMID 3800397, 9148748, 9218780, 11555793]; guanidinoacetic acid zwitterion [PMID 3800397].
L-argininium(1+) reacts with glycine zwitterion [PMID 9148748, 9218780, 11555793].
guanidinoacetic acid zwitterion reacts with S-adenosyl-L-methionine zwitterion.

Genes (2): GAMT, GATM
Small molecules (7): L-argininium(1+); L-ornithinium(1+); S-adenosyl-L-homocysteine zwitterion; S-adenosyl-L-methionine zwitterion; creatine zwitterion; glycine zwitterion; guanidinoacetic acid zwitterion